capmatinib
Mus musculus, Comparative Toxicogenomics Database, MeSH C000613976

Capmatinib results in increased expression of protein:
- Pcna (PMID 27553677)

Interactions in context:
- capmatinib inhibits the reaction [Diethylnitrosamine results in increased expression of and results in increased secretion of IFNG protein] (PMID 27553677)
- capmatinib inhibits the reaction [Diethylnitrosamine results in increased secretion of IL10 protein] (PMID 27553677)
- capmatinib inhibits the reaction [Diethylnitrosamine results in increased secretion of IL17A protein] (PMID 27553677)
- capmatinib inhibits the reaction [Diethylnitrosamine results in increased secretion of IL1B protein] (PMID 27553677)
- capmatinib inhibits the reaction [Diethylnitrosamine results in increased secretion of IL23A protein] (PMID 27553677)
- capmatinib inhibits the reaction [Diethylnitrosamine results in increased expression of and results in increased secretion of TNF protein] (PMID 27553677)

Effects on cell and tissue processes:
- capmatinib inhibits the reaction [Diethylnitrosamine results in increased lipid oxidation], in Liver (PMID 27553677)
- capmatinib inhibits the reaction [[Diethylnitrosamine results in increased lipid oxidation] which results in increased abundance of 4-hydroxy-2-nonenal], in Liver (PMID 27553677)
- capmatinib inhibits the reaction [[Diethylnitrosamine results in increased lipid oxidation] which results in increased abundance of Malondialdehyde], in Liver (PMID 27553677)
- capmatinib promotes the reaction [Diethylnitrosamine results in increased positive regulation of apoptotic process], in Liver (PMID 27553677)
- capmatinib results in increased positive regulation of cell population proliferation, in Liver (PMID 27553677)
- capmatinib inhibits the reaction [Diethylnitrosamine results in increased positive regulation of monocyte chemotaxis], in Liver (PMID 27553677)
- capmatinib inhibits the reaction [Diethylnitrosamine results in increased positive regulation of neutrophil chemotaxis], in Liver (PMID 27553677)
